A drug

[Properties]
- Formula: C3578H5518N970O1112S28
- Exact mass: 80761.7234
- Mol weight: 80811.80
- Type: Peptide
- Sequence: DTQEKEVRAM VGSDVELSCA CPEGSRFDLN DVYVYWQTSE SKTVVTYHIP QHSSLEYVDS RYRNRALMSP AGMLRGDFSL RLFNVTPQDE QKFHCLVLSR SLGFQEVLSV EVTLHVAANF SVGGGGSGGG GSEPKSSDKT HTCPPCPAPE AEGAPSVFLF PPKPKDTLMI SRTPEVTCVV VDVSHEDPEV KFNWYVDGVE VHNAKTKPRE EQYNSTYRVV SVLTVLHQDW LNGKEYKCKV SNKALPAPIE KTISKAKGQP REPQVYTLPP SRDELTKNQV SLTCLVKGFY PSDIAVEWES NGQPENNYKT TPPVLDSDGS FFLYSKLTVD KSRWQQGNVF SCSVMHEALH NHYTQKSLSL SPG (Disufide bridge: 19-95, 143-143', 146-146', 178-238, 284-342, 19'-95', 178'-238', 284'-342')

[Efficacy]
- Autoimmune disease treatment

[Targets]
- ICOS (CD278)
- CD28

[Pathways of the targets]
- Cell adhesion molecule (CAM) interaction (hsa04514)
- T cell receptor signaling pathway (hsa04660)
- Intestinal immune network for IgA production (hsa04672)

This drug is Acazicolcept (USAN/INN).
KEGG drug D12300

[Classification]
- Target-based classification of drugs > Cell surface molecules and ligands > Other cell surface molecules > CD molecules > CD28
- Target-based classification of drugs > Cell surface molecules and ligands > Other cell surface molecules > CD molecules > ICOS (CD278)

[Comment]
- Treatment of systemic lupus erythematosus

[Cross-references]
- CAS: 2270247-50-0
- PubChem: 497620713
